# molybdenum cofactor sulfurtransferase
KEGG ortholog K15631
Symbol: ABA3
EC: 2.8.1.9

[Reactions catalysed]
* Molybdoenzyme molybdenum cofactor + L-Cysteine + Reduced acceptor + H+ <=> Thio-molybdenum cofactor + L-Alanine + H2O + Acceptor (R11583)

[Pathways]
* Folate biosynthesis (map00790)
* Metabolic pathways (map01100)

[Diseases]
* Xanthinuria (H00192)

[Functional classification]
* Enzymes > 2. Transferases > 2.8  Transferring sulfur-containing groups > 2.8.1  Sulfurtransferases > 2.8.1.9  molybdenum cofactor sulfurtransferase

[Genes in model organisms]
* Homo sapiens (human): MOCOS
* Mus musculus (house mouse): Mocos
* Drosophila melanogaster (fruit fly): mal
* Caenorhabditis elegans (nematode): mocs-1
* Arabidopsis thaliana (thale cress): ABA3
* Rattus norvegicus (rat): Mocos
* Danio rerio (zebrafish): mocos
* Oryza sativa japonica (Japanese rice): MCS

[Cross-references]
* GO: 0102867

[References]
* Bittner F et al. ABA3 is a molybdenum cofactor sulfurase required for activation of aldehyde oxidase and xanthine dehydrogenase in Arabidopsis thaliana. J Biol Chem 276:40381-4 (2001) doi:10.1074/jbc.C100472200
* Heidenreich T et al. Characterization of the NifS-like domain of ABA3 from Arabidopsis thaliana provides insight into the mechanism of molybdenum cofactor sulfuration. J Biol Chem 280:4213-8 (2005) doi:10.1074/jbc.M411195200
